MNXR203297: reaction in the MetaNetX namespace

Reaction: N-acetyltaurine + H2O = acetate + taurine
Mass and charge balanced.
Compounds:
- N-acetyltaurine (MNXM151774; chebi:133737), C4H8NO4S, charge -1, SMILES CC(=O)NCCS(=O)(=O)[O-]
- H2O (WATER; mnx:WATER), H2O, charge 0, SMILES [H]O[H]
- acetate (MNXM26; chebi:30089), C2H3O2, charge -1, SMILES CC(=O)[O-]
- taurine (MNXM282; chebi:507393), C2H7NO3S, charge 0, SMILES [NH3+]CCS(=O)(=O)[O-]

The same reaction in each source database:
- Rhea 81107: N-acetyltaurine + H2O = taurine + acetate
